Organism: Actinobacillus pleuropneumoniae (Haemophilus pleuropneumoniae)

Member: Bifunctional protein HldE, gene hldE, UniProt Q8GLU7, EC 2.7.1.167, 2.7.7.70
  D-glycero-beta-D-manno-heptose 7-phosphate + ATP = D-glycero-beta-D-manno-heptose 1,7-bisphosphate + ADP + H(+) [RHEA:27473]
  D-glycero-beta-D-manno-heptose 1-phosphate + ATP + H(+) = ADP-D-glycero-beta-D-manno-heptose + diphosphate [RHEA:27465]

Pathway: LPS core biosynthesis (bacterial outer membrane biogenesis) in Actinobacillus pleuropneumoniae (Haemophilus pleuropneumoniae).
